Organism: Homo sapiens

Regulation collected from pathway and interaction resources:
1. Signalling regulators without a cited paper, each activates [this gene product]: TP53, TP63, TP73 [Wang]
2. FOXP3 (Forkhead box protein P3) regulates transcription of [this gene product] [HTRIdb; PMID 20554955]
3. GLI1 (Transcription activator GLI1) represses transcription of [this gene product] [TFactS; PMID 19095649]
4. Binding partners, no direction known: DAAM1 [Cui2007, Wang]; ITGB4 [CancerCellMap, Cui2007, HPRD, NetPath, Wang; PMID 12110680, 14512419, 14602071]; PTCH1 [Cui2007, Wang]

Intercellular roles and location: cell surface, ecm, intracellular, ion channel regulator, plasma membrane, plasma membrane transmembrane, secreted, transmembrane, transmembrane predicted
NetPath pathways: Alpha6 Beta4 Integrin

Target: CLCA2
Identifier: Q9UQC9
Protein name: Calcium-activated chloride channel regulator 2